Organism: Rhizobiales
Source: RegPrecise 3
Regulator type: Transcription factor
Genomes: Rhizobium sp. NGR234 (6 genes); Xanthobacter autotrophicus Py2 (6 genes); Rhizobium leguminosarum bv. viciae 3841 (6 genes); Sinorhizobium meliloti 1021 (5 genes); Rhizobium etli CFN 42 (5 genes); Azorhizobium caulinodans ORS 571 (5 genes)
Most common sites: TTTTGGCAGCGCTACCAATT, AATTGGTAGCGCTGCCAAAA, TTTTGGCAGCGCTGCCATTT, AAATGGCAGCGCTGCCAAAA, TTTTGGCAGCGCTGCCATTC, ACTTGGCAGCGCTGCCAAAC

Regulated gene orthologs, most conserved first:
- ygbJ (3-hydroxyacid dehydrogenase/reductase): 6 of 6 genomes (NGR_b20330, Xaut_1027, pRL120616, SMb20668, RHE_PF00345, AZC_2777)
- ygbM (Hydroxypyruvate isomerase (EC 5.3.1.22)): 6 of 6 genomes (NGR_b20340, Xaut_1026, pRL120615, SMb20669, RHE_PF00346, AZC_2776)
- ygbK (Uncharacterized protein conserved in bacteria): 6 of 6 genomes (NGR_b20350, Xaut_1025, pRL120614, SMb20670, RHE_PF00347, AZC_2775)
- SMb20667 (Putative transcriptional regulator SMb20667, LacI family): 6 of 6 genomes (NGR_b20310, Xaut_1029, pRL120618, SMb20667, RHE_PF00344, AZC_2778)
- ygbL (Ribulose-5-phosphate 4-epimerase and related epimerases and aldolases): 6 of 6 genomes (NGR_b20300, Xaut_1030, pRL120619, SMb20666, RHE_PF00343, AZC_2779)
- COG2271 (Putative sugar acid transporter, MFS family): 3 of 6 genomes (NGR_b20320, Xaut_1028, pRL120617)

Regulog: SMb20667 - Rhizobiales
Biological process: Sugar utilization
Regulator family: LacI
